7-methylguanosine mRNA capping (Mouse)
GO-CAM causal activity model. Organism: Mus musculus.

Activities in causal order:
1. protein serine/threonine kinase activity, enabled by Cdk7 [direct assay: PMID 20231280]
   ATP(4-) + Polr2a => ADP(3-)
   occurs in: nucleoplasm [PMID 20231280]
   directly positively regulates (+) step 2 (Polr2a enzyme activator activity) [direct assay: PMID 9545288]

2. enzyme activator activity, enabled by Polr2a [direct assay: PMID 9371772, PMID 9407024]
   input: Rngtt [PMID 9371772]
   occurs in: nucleoplasm [PMID 9407024]
   directly positively regulates (+) step 3 (Rngtt mRNA 5'-UTR binding) [direct assay: PMID 9407024]

3. mRNA 5'-UTR binding, enabled by Rngtt [direct assay: PMID 9371772]
   input: mRNA
   occurs in: nucleoplasm [PMID 38841902]
   part of: 7-methylguanosine mRNA capping [PMID 9371772]
   provides input for step 4 (Rngtt polynucleotide 5'-phosphatase activity)

4. polynucleotide 5'-phosphatase activity, enabled by Rngtt [direct assay: PMID 9371772]
   occurs in: nucleoplasm [PMID 38841902]
   output: hydrogenphosphate
   part of: 7-methylguanosine mRNA capping [PMID 9371772]
   provides input for step 7 (Rngtt mRNA guanylyltransferase activity)

5. enzyme activator activity, enabled by Ramac [sequence orthology: PMID 27422871]
   occurs in: nucleoplasm [PMID 27452456]
   part of: 7-methylguanosine mRNA capping [PMID 38572449]
   directly positively regulates (+) step 8 (Rnmt mRNA 5'-cap (guanine-N7-)-methyltransferase activity)

6. molecular function activator activity, enabled by Supt5 [sequence orthology: PMID 10421630]
   occurs in: nucleoplasm [PMID 10421630]
   directly positively regulates (+) step 7 (Rngtt mRNA guanylyltransferase activity) [sequence orthology: PMID 10421630]

7. mRNA guanylyltransferase activity, enabled by Rngtt [direct assay: PMID 9371772]
   GTP(4-) => GDP
   occurs in: nucleoplasm [PMID 38841902]
   part of: 7-methylguanosine mRNA capping [PMID 9371772]
   provides input for step 8 (Rnmt mRNA 5'-cap (guanine-N7-)-methyltransferase activity)

8. mRNA 5'-cap (guanine-N7-)-methyltransferase activity, enabled by Rnmt [sequence orthology: PMID 27422871]
   S-adenosyl-L-methionine zwitterion => S-adenosyl-L-homocysteine zwitterion
   occurs in: nucleoplasm [PMID 27452456]
   part of: 7-methylguanosine mRNA capping [PMID 38572449]

Gene products: Cdk7, Polr2a, Ramac, Rngtt, Rnmt, Supt5